ModelSEED biochemistry: EC 1.10.99

17 reactions.

Plastoquinol-1 + 2 Oxidized plastocyanin <=> 2 H+ + Plastoquinone + 2 Reduced plastocyanin
  Plastoquinol:oxidized-plastocyanin oxidoreductase, rxn06495; EC 1.10.99.1
H+ + Chinone + Reduced nicotinamide riboside => Quinol + N-Ribosylnicotinamide
  1-(beta-D-ribofuranosyl)-1,4-dihydronicotinamide:quinone oxidoreductase, rxn07252; EC 1.10.99.2; KEGG R07361; also called 1-(beta-D-ribofuranosyl)-1,4-dihydronicotinamide:quinone
H+ + Reduced nicotinamide riboside + Quinones <=> N-Ribosylnicotinamide + Reduced-Quinones
  NAD(P)H:quinone oxidoreductase2 (misleading), rxn17001; EC 1.10.99.2; MetaCyc 1.10.99.2-RXN; also called 1-(beta-D-ribofuranosyl)-1,4-dihydronicotinamide:quinone oxidoreductase; N-ribosyldihydronicotinamide dehydrogenase (quinone); NAD(P)H:quinone oxidoreductase-2 (misleading); NQO2
H+ + Vitamin K1 + Reduced nicotinamide riboside <=> N-Ribosylnicotinamide + Phytonadiol
  NAD(P)H:quinone oxidoreductase2 (misleading), rxn35608; EC 1.10.99.2; MetaCyc 1.10.99.2-RXN; also called 1-(beta-D-ribofuranosyl)-1,4-dihydronicotinamide:quinone oxidoreductase; N-ribosyldihydronicotinamide dehydrogenase (quinone); NAD(P)H:quinone oxidoreductase-2 (misleading); NQO2
Reduced nicotinamide riboside + p-Benzosemiquinone <=> Quinol + N-Ribosylnicotinamide
  NAD(P)H:quinone oxidoreductase2 (misleading), rxn35609; EC 1.10.99.2; MetaCyc 1.10.99.2-RXN; also called 1-(beta-D-ribofuranosyl)-1,4-dihydronicotinamide:quinone oxidoreductase; N-ribosyldihydronicotinamide dehydrogenase (quinone); NAD(P)H:quinone oxidoreductase-2 (misleading); NQO2; not balanced as written (CI:1)
H+ + Reduced nicotinamide riboside + 2-Demethylmenaquinone 8 <=> N-Ribosylnicotinamide + 2-Demethylmenaquinol 8
  NAD(P)H:quinone oxidoreductase2 (misleading), rxn35610; EC 1.10.99.2; MetaCyc 1.10.99.2-RXN; also called 1-(beta-D-ribofuranosyl)-1,4-dihydronicotinamide:quinone oxidoreductase; N-ribosyldihydronicotinamide dehydrogenase (quinone); NAD(P)H:quinone oxidoreductase-2 (misleading); NQO2
H+ + Demethylphylloquinone + Reduced nicotinamide riboside <=> N-Ribosylnicotinamide + 3-phytyl-1,4-naphtoquinol
  NAD(P)H:quinone oxidoreductase2 (misleading), rxn35611; EC 1.10.99.2; MetaCyc 1.10.99.2-RXN; also called 1-(beta-D-ribofuranosyl)-1,4-dihydronicotinamide:quinone oxidoreductase; N-ribosyldihydronicotinamide dehydrogenase (quinone); NAD(P)H:quinone oxidoreductase-2 (misleading); NQO2
H+ + Reduced nicotinamide riboside + Ubiquinone-8 => N-Ribosylnicotinamide + Ubiquinol-8
  NAD(P)H:quinone oxidoreductase2 (misleading), rxn35612; EC 1.10.99.2; MetaCyc 1.10.99.2-RXN; also called 1-(beta-D-ribofuranosyl)-1,4-dihydronicotinamide:quinone oxidoreductase; N-ribosyldihydronicotinamide dehydrogenase (quinone); NAD(P)H:quinone oxidoreductase-2 (misleading); NQO2
H+ + Ubiquinone-9 + Reduced nicotinamide riboside => N-Ribosylnicotinamide + ubiquinol(9)
  NAD(P)H:quinone oxidoreductase2 (misleading), rxn35613; EC 1.10.99.2; MetaCyc 1.10.99.2-RXN; also called 1-(beta-D-ribofuranosyl)-1,4-dihydronicotinamide:quinone oxidoreductase; N-ribosyldihydronicotinamide dehydrogenase (quinone); NAD(P)H:quinone oxidoreductase-2 (misleading); NQO2
H+ + Ubidecarenone + Reduced nicotinamide riboside => N-Ribosylnicotinamide + ubiquinol(10)
  NAD(P)H:quinone oxidoreductase2 (misleading), rxn35614; EC 1.10.99.2; MetaCyc 1.10.99.2-RXN; also called 1-(beta-D-ribofuranosyl)-1,4-dihydronicotinamide:quinone oxidoreductase; N-ribosyldihydronicotinamide dehydrogenase (quinone); NAD(P)H:quinone oxidoreductase-2 (misleading); NQO2
L-Ascorbate + H+ + Violaxanthin <=> H2O + Dehydroascorbate + Antheraxanthin
  violaxanthin:ascorbate oxidoreductase, rxn04962; EC 1.10.99.3; KEGG R07178; MetaCyc RXN-7984; also called VDE; violaxanthin de-epoxidase
L-Ascorbate + H+ + Antheraxanthin <=> H2O + Dehydroascorbate + Zeaxanthin
  antheraxanthin:ascorbate oxidoreductase, rxn04963; EC 1.10.99.3; KEGG R07179; MetaCyc RXN-7985; also called VDE; violaxanthin de-epoxidase; violaxanthin:ascorbate oxidoreductase
2 L-Ascorbate + 2 H+ + Violaxanthin <=> 2 H2O + 2 Dehydroascorbate + Zeaxanthin
  violaxanthin de-epoxidase, rxn23449; EC 1.10.99.3; KEGG R10055; MetaCyc RXN-13185
L-Ascorbate + H+ + Violaxanthin <=> H2O + Dehydroascorbate + Antheraxanthin
  violaxanthin:ascorbate oxidoreductase, rxn24548; EC 1.10.99.3; KEGG R07178; MetaCyc RXN-7984; also called VDE; violaxanthin de-epoxidase; obsolete duplicate of rxn04962, rxn30937
L-Ascorbate + H+ + Antheraxanthin <=> H2O + Dehydroascorbate + Zeaxanthin
  violaxanthin:ascorbate oxidoreductase, rxn24549; EC 1.10.99.3; KEGG R07179; MetaCyc RXN-7985; also called VDE; antheraxanthin:ascorbate oxidoreductase; violaxanthin de-epoxidase; obsolete duplicate of rxn04963, rxn30938
L-Ascorbate + H+ + Violaxanthin <=> H2O + Dehydroascorbate + Antheraxanthin
  RXN-7984, rxn30937; EC 1.10.99.3; KEGG R07178; MetaCyc RXN-7984; also called VDE; violaxanthin de-epoxidase; violaxanthin:ascorbate oxidoreductase; obsolete duplicate of rxn04962, rxn24548
L-Ascorbate + H+ + Antheraxanthin <=> H2O + Dehydroascorbate + Zeaxanthin
  RXN-7985, rxn30938; EC 1.10.99.3; KEGG R07179; MetaCyc RXN-7985; also called VDE; antheraxanthin:ascorbate oxidoreductase; violaxanthin de-epoxidase; violaxanthin:ascorbate oxidoreductase; obsolete duplicate of rxn04963, rxn24549